Fuentealb2016 - Genome-scale metabolic reconstruction (iPF215) of Piscirickettsia salmonis LF-89 (BioModels MODEL1610250000): biosintesis purina_?
Organism: Piscirickettsia salmonis
1 reaction and 1 gene.

1. glycinamide ribonucleotide transformylase, EC 2.1.2.-
   Formate + GAR + ATP -> H+ (cpd00067_c0_c) + N-Formyl-GAR + ADP (cpd00008_c0_c) + Phosphate (cpd00009_c0_c)  (cytoplasm)
   Genes: 0000000.0.peg.437